# Ar-Hdac1-Tcf21 complex
Organism: Mus musculus
Source: CORUM 5.0

Subunits:
1. Ar
2. Hdac1
3. Tcf21